Cell cycle regulatory pathways
The impact of age on oncogenic potential: tumor-initiating cells and the brain microenvironment. Elizabeth A. Stoll, et al. Aging Cell. ;12(5):733-741. PMC4199664, Fig. 1

Common mutations in glioblastoma are observed throughout cell cycle regulatory pathways. The multifunctional protein p53, which acts as a tumor suppressor regulating the G2/M cell cycle checkpoint, is commonly observed to be lost in patient samples of glioma. MDM2, a regulatory protein that ubiquitinates p53, targeting it for degradation, is observed to be overexpressed in a subset of gliomas; this regulatory protein is itself transcriptionally regulated by p53. Several direct transcriptional and post-translational targets of p53 are commonly affected in glioma. Most other molecular lesions, due to either genetic mutation or expression changes, are observed in the p16/Rb pathway, which regulates the G1/S cell cycle checkpoint. Upon loss of p53, aging neural progenitor cells (NPCs) may be highly dependent on such compensatory pathways to maintain normal cellular activities. This schematic is not an exhaustive description of the complex interactions between many convergent intracellular signaling pathways, but illustrates how a few multifunctional proteins can act as nodes coordinating many cellular activities.

Possible Homo sapiens genes, matched automatically to the figure's text: NF1, HIF1A, MTOR, CDK6, CDK4, CDK1, SCO2, TIGAR, EGFR
